MNXR204655: reaction in the MetaNetX namespace

Reaction: 5 D-glucose (MNXM1364061) + 1,4-alpha-D-glucan (MNXM733515) = Starch, structure 1 (1,6-{7[1,4-Glc], 4[1,4-Glc]}) (MNXM21840) + 5 H2O (WATER)
Mass and charge balanced.
Compounds:
- D-glucose (MNXM1364061; chebi:4167), C6H12O6, charge 0, SMILES OC[C@H]1OC(O)[C@H](O)[C@@H](O)[C@@H]1O
- 1,4-alpha-D-glucan (MNXM733515; biggM:14glucan), C36H62O31, charge 0, SMILES OCC1OC(OC2C(CO)OC(OC3C(CO)OC(OC4C(CO)OC(OC5C(CO)OC(OC6C(CO)OC(O)C(O)C6O)C(O)C5O)C(O)C4O)C(O)C3O)C(O)C2O)C(O)C(O)C1O
- Starch, structure 1 (1,6-{7[1,4-Glc], 4[1,4-Glc]}) (MNXM21840; biggM:strch1), C66H112O56, charge 0, SMILES OCC1OC(OC2C(CO)OC(OC3C(CO)OC(OC4C(CO)OC(OCC5OC(OC6C(CO)OC(OC7C(CO)OC(OC8C(CO)OC(OC9C(CO)OC(OC%10C(CO)OC(OC%11C(CO)OC(O)C(O)C%11O)C(O)C%10O)C(O)C9O)C(O)C8O)C(O)C7O)C(O)C6O)C(O)C(O)C5O)C(O)C4O)C(O)C3O)C(O)C2O)C(O)C(O)C1O
- H2O (WATER; mnx:WATER), H2O, charge 0, SMILES [H]O[H]

The same reaction in each source database:
- VMH DXTNAGH: 5 Water + starch, structure 1 (1,6-{7[1,4-Glc], 4[1,4-Glc]}) => 5 D-glucose + 1,4-alpha-D-glucan
